5-hydroxybenzimidazolyl adenosylcobamide biosynthesis from adenosylcobinamide-GDP (MetaCyc pathway; reactions matched in BKMS-react)

- nicotinate-nucleotide-dimethylbenzimidazole phosphoribosyltransferase (EC 2.4.2.21) [Escherichia coli K-12 cobT]: beta-nicotinate D-ribonucleotide + 5-hydroxybenzimidazole = 5-hydroxybenzimidazole ribotide phosphate + nicotinate + H+
   note: natural substrates, nucleotide
   ids: MetaCyc RXN-19299
- adenosylcobinamide-GDP ribazoletransferase (EC 2.7.8.26) [Escherichia coli K-12 cobS]: adenosylcobinamide-GDP + 5-hydroxybenzimidazole ribotide phosphate = Coalpha-[alpha-(5-hydroxybenzimidazolyl)]-Cobeta-adenosylcobamide 5'-phosphate + GMP + H+
   note: natural substrates
   ids: MetaCyc RXN-19303
- adenosylcobalamin/alpha-ribazole phosphatase (EC 3.1.3.73) [Escherichia coli K-12 cobC]: Coalpha-[alpha-(5-hydroxybenzimidazolyl)]-Cobeta-adenosylcobamide 5'-phosphate + H2O = Coalpha-[alpha-(5-hydroxybenzimidazolyl)]-Cobeta-adenosylcobamide + phosphate
   note: natural substrates
   ids: MetaCyc RXN-19320
Gene names in square brackets are Swiss-Prot proteins with that EC number.